Kinetic measurements of one enzymatic reaction
Arabidopsis thaliana: aspartate-semialdehyde dehydrogenase (EC 1.2.1.11).
  reverse direction; rate law Hill Cooperativity; recombinant; pH 8, 37 °C; S_half(4-Phospho-L-aspartate) 3.72e-05 ± 2.9e-06 M, kcat 15.6 s^-1, Vmax 0.0004333 mol s^-1 g^-1, Hill coefficient(4-Phospho-L-aspartate) 1.7, concentration(NADPH) 0.0003 M, concentration(4-Phospho-L-aspartate) 0 to 0.00015 M
  reverse direction; rate law Michaelis-Menten; recombinant; pH 8, 37 °C; Vmax 0.0004333 mol s^-1 g^-1, kcat 15.6 s^-1, concentration(4-Phospho-L-aspartate) 0.00015 M, Km(NADPH) 3.72e-05 ± 2.9e-06 M, concentration(NADPH) 0 to 0.0003 M
Bacillus subtilis: aspartate-semialdehyde dehydrogenase (EC 1.2.1.11).
  reverse direction; recombinant; pH 7, 37 °C; concentration(NADPH) 0.0002 M, kcat 14.45 ± 6.13 s^-1
Escherichia coli: aspartate-semialdehyde dehydrogenase (EC 1.2.1.11).
  reverse direction; recombinant; pH 7, 37 °C; concentration(NADPH) 0.0002 M, kcat 36.2 ± 12.23 s^-1
Escherichia coli: aspartate-semialdehyde dehydrogenase (EC 1.2.1.11), asd (P0A9Q9). Source: Use of structural comparisons to select mutagenic targets in aspartate-beta-semialdehyde dehydrogenase (PMID 7756269).
  forward direction; rate law Sequential; pH 8.6, 25 °C; Km(L-Aspartate 4-semialdehyde) 0.00017 ± 2e-05 M, kcat/Km(L-Aspartate 4-semialdehyde) 3.6e+06 ± 4e+05 M^-1 s^-1, kcat/Km(Phosphate) 1.3e+05 ± 2e+04 M^-1 s^-1, Km(Phosphate) 0.0048 ± 0.0008 M, concentration(unknown compound) 5.5e-05 to 0.0038 mg/ml, kcat 610 ± 20 s^-1
  forward direction
  forward direction; rate law Sequential; pH 8.6, 25 °C; concentration(unknown compound) 5.5e-05 to 0.0038 mg/ml, kcat 680 ± 50 s^-1, kcat/Km(NADP+) 3.6e+06 ± 5e+05 M^-1 s^-1, Km(NADP+) 0.00019 ± 2e-05 M
Haemophilus influenzae: aspartate-semialdehyde dehydrogenase (EC 1.2.1.11).
  forward direction; recombinant; pH 9, 30 °C; concentration(NADP+) 0.001 M, kcat 330 s^-1, kcat/Km(Phosphate) 2.1e+05 M^-1 s^-1, Km(Phosphate) 0.0016 M
Haemophilus influenzae: aspartate-semialdehyde dehydrogenase (EC 1.2.1.11), asd (P44801). Source: Expression and purification of aspartate beta-semialdehyde dehydrogenase from infectious microorganisms (PMID 12071715).
  forward direction; recombinant; pH 9, 30 °C; concentration(Phosphate) 0.04 M, Km(L-Aspartate 4-semialdehyde) 0.00024 M, kcat/Km(L-Aspartate 4-semialdehyde) 1.4e+06 M^-1 s^-1, concentration(NADP+) 0.001 M, kcat 330 s^-1
  forward direction; recombinant; pH 9, 30 °C; kcat 330 s^-1, concentration(Phosphate) 0.04 M, Km(NADP+) 0.00015 M, kcat/Km(NADP+) 2.2e+06 M^-1 s^-1
Methanocaldococcus jannaschii: aspartate-semialdehyde dehydrogenase (EC 1.2.1.11).
  reverse direction; recombinant; pH 7, 37 °C; concentration(NADPH) 0.0002 M, kcat 0.38 ± 0.09 s^-1
Mycobacterium tuberculosis: aspartate-semialdehyde dehydrogenase (EC 1.2.1.11), asd (P9WNX5). Source: Cloning and characterization of aspartate-beta-semialdehyde dehydrogenase from Mycobacterium tuberculosis H37 Rv (PMID 15752328).
  forward direction; rate law Michaelis-Menten; recombinant; pH 9, 30 °C; Km(L-Aspartate 4-semialdehyde) 0.000955 M, Vmax 0.000864 mol s^-1 g^-1, kcat/Km(L-Aspartate 4-semialdehyde) 8890 M^-1 s^-1, concentration(Phosphate) 0.05 M, kcat 8.49 s^-1, concentration(NADP+) 0.001 M
  forward direction; rate law Michaelis-Menten; recombinant; pH 9, 30 °C; kcat 8.49 s^-1, concentration(Phosphate) 0.05 M, kcat/Km(NADP+) 1.31e+05 M^-1 s^-1, Vmax 0.0007292 mol s^-1 g^-1, Km(NADP+) 6.5e-05 M
  forward direction; rate law Michaelis-Menten; recombinant; pH 9, 30 °C; concentration(NADP+) 0.001 M, Km(Phosphate) 0.01139 M, Vmax 0.000734 mol s^-1 g^-1, kcat 8.49 s^-1, kcat/Km(Phosphate) 745 M^-1 s^-1
Pseudomonas aeruginosa: aspartate-semialdehyde dehydrogenase (EC 1.2.1.11), asd (Q51344). Source: Expression and purification of aspartate beta-semialdehyde dehydrogenase from infectious microorganisms (PMID 12071715).
  forward direction; recombinant; pH 9, 30 °C; concentration(Phosphate) 0.04 M, concentration(NADP+) 0.001 M, Km(L-Aspartate 4-semialdehyde) 0.00012 M, kcat/Km(L-Aspartate 4-semialdehyde) 1.3e+06 M^-1 s^-1, kcat 160 s^-1
  forward direction; recombinant; pH 9, 30 °C; Km(NADP+) 0.00013 M, kcat/Km(NADP+) 1.6e+06 M^-1 s^-1, concentration(Phosphate) 0.04 M, kcat 160 s^-1
  forward direction; recombinant; pH 9, 30 °C; kcat 160 s^-1, kcat/Km(Phosphate) 1.1e+05 M^-1 s^-1, concentration(NADP+) 0.001 M, Km(Phosphate) 0.0015 M
Vibrio cholerae: aspartate-semialdehyde dehydrogenase (EC 1.2.1.11).
  forward direction; recombinant; pH 9, 30 °C; kcat 120 s^-1, kcat/Km(Phosphate) 1.1e+05 M^-1 s^-1, concentration(NADP+) 0.001 M, Km(Phosphate) 0.0011 M
  forward direction; recombinant; pH 9, 30 °C; Km(Phosphate) 0.022 M, concentration(NADP+) 0.001 M, kcat/Km(Phosphate) 3000 M^-1 s^-1, kcat 58 s^-1
Vibrio cholerae: aspartate-semialdehyde dehydrogenase (EC 1.2.1.11), asd2 (P23247). Source: Expression and purification of aspartate beta-semialdehyde dehydrogenase from infectious microorganisms (PMID 12071715).
  forward direction; recombinant; pH 9, 30 °C; kcat/Km(L-Aspartate 4-semialdehyde) 3.6e+05 M^-1 s^-1, concentration(Phosphate) 0.04 M, kcat 58 s^-1, Km(L-Aspartate 4-semialdehyde) 0.00016 M, concentration(NADP+) 0.001 M
  forward direction; recombinant; pH 9, 30 °C; concentration(Phosphate) 0.04 M, Km(NADP+) 0.00036 M, kcat 58 s^-1, kcat/Km(NADP+) 1.6e+05 M^-1 s^-1
Vibrio cholerae: aspartate-semialdehyde dehydrogenase (EC 1.2.1.11), asd1 (Q9KQG2). Source: Expression and purification of aspartate beta-semialdehyde dehydrogenase from infectious microorganisms (PMID 12071715).
  forward direction; recombinant; pH 9, 30 °C; concentration(NADP+) 0.001 M, kcat/Km(L-Aspartate 4-semialdehyde) 6.3e+05 M^-1 s^-1, concentration(Phosphate) 0.04 M, kcat 120 s^-1, Km(L-Aspartate 4-semialdehyde) 0.00019 M
  forward direction; recombinant; pH 9, 30 °C; kcat/Km(NADP+) 3.8e+05 M^-1 s^-1, kcat 120 s^-1, concentration(Phosphate) 0.04 M, Km(NADP+) 0.00032 M

Reaction: Phosphate + NADP+ + L-Aspartate 4-semialdehyde <-> H+ + NADPH + 4-Phospho-L-aspartate (SABIO-RK)